# Urea cycle

Organism: Homo sapiens
Source: MitoCarta3.0 (Rath et al. 2021, PMID:33174596)

Members (7):
- CA5A (carbonic anhydrase 5A): (matrix)
- CA5B (carbonic anhydrase 5B): (matrix)
- CPS1 (carbamoyl-phosphate synthase 1): (matrix)
- NAGS (N-acetylglutamate synthase): (matrix)
- OTC (ornithine transcarbamylase): (matrix)
- SLC25A13 (solute carrier family 25 member 13): (inner membrane)
- SLC25A15 (solute carrier family 25 member 15): (inner membrane)

Parent terms: is a Amino acid metabolism
